MNXR179631: SO3OXTFER-RXN

Reaction: 2 Cytochromes-C-Reduced + sulfate = sulfite + 2 Cytochromes-C
Not balanced or not checked.
Compounds:
- Cytochromes-C-Reduced (MNXM537; seedM:cpd26785), C34H32FeN4O4S2*2, charge -2, SMILES [*]SC(C)C1=C(C)C2=CC3=C(C(C)S[*])C(C)=C4C=C5C(C)=C(CCC(=O)[O-])C6=[N+]5[Fe-2]5(N2C1=CC1=C(C)C(CCC(=O)[O-])=C([CH+]6)N15)N43
- sulfate (MNXM58; chebi:16189), O4S, charge -2, SMILES O=S(=O)([O-])[O-]
- sulfite (MNXM726339; chebi:17359), O3S, charge -2, SMILES O=S([O-])[O-]
- Cytochromes-C (MNXM731583; seedM:cpd29192)

The same reaction in each source database:
- ModelSEED rxn31078 (SO3OXTFER-RXN; reac_1317): Sulfate + 2 Cytochromes-C-Reduced = Sulfite + 2 Cytochromes-C
